DHX8: innate immunity interactions
Curated in InnateDB. Organism: Homo sapiens.

- Complex of 17 interactors (physical association). anti tag coimmunoprecipitation, epithelial cell, embryonic kidney cell line, PMID 21827211
- Phosphorylation of DHX8 by SRPK2 (phosphorylation reaction; SRPK2 as enzyme, DHX8 as enzyme target). protein kinase assay, PMID 23602568
- Phosphorylation of DHX8 by SRPK1 (phosphorylation reaction; SRPK1 as enzyme, DHX8 as enzyme target). protein kinase assay, PMID 23602568
- SMAD2 interacts with DHX8 (physical association). tandem affinity purification, keratinocyte, keratinocyte cell line, PMID 18729074; affinity chromatography technology, PMID 18729074
- SMAD3 interacts with DHX8 (physical association). tandem affinity purification, keratinocyte, keratinocyte cell line, PMID 18729074; affinity chromatography technology, PMID 18729074